Organism: Maricaulis maris (strain MCS10) (Caulobacter maris)

Sub-pathway: pyridoxal 5'-phosphate from pyridoxamine 5'-phosphate
Step 1 of 1: Pyridoxine/pyridoxamine 5'-phosphate oxidase, gene pdxH (Mmar10_0857), UniProt Q0ARD7, EC 1.4.3.5
  pyridoxamine 5'-phosphate + O2 + H2O = pyridoxal 5'-phosphate + H2O2 + NH4(+) [RHEA:15817]
  pyridoxine 5'-phosphate + O2 = pyridoxal 5'-phosphate + H2O2 [RHEA:15149]
  Cofactors: FMN
  Evidence for the pathway: by sequence model

Sub-pathway: pyridoxal 5'-phosphate from pyridoxine 5'-phosphate
Step 1 of 1: Pyridoxine/pyridoxamine 5'-phosphate oxidase, gene pdxH (Mmar10_0857), UniProt Q0ARD7, EC 1.4.3.5
  pyridoxamine 5'-phosphate + O2 + H2O = pyridoxal 5'-phosphate + H2O2 + NH4(+) [RHEA:15817]
  pyridoxine 5'-phosphate + O2 = pyridoxal 5'-phosphate + H2O2 [RHEA:15149]
  Cofactors: FMN
  Evidence for the pathway: by sequence model

Pathway: pyridoxal 5'-phosphate salvage (cofactor metabolism) in Maricaulis maris (strain MCS10) (Caulobacter maris).
